BioModels BIOMD0000000508: Barrack2014 - Calcium/cell cycle coupling - Cyclin D dependent ATP release

Organism: Mammalia
Publication: PMID 24434742
Annotated as: GO:0007049, GO:0005388

Barrack2014 - Calcium/cell cycle coupling - Cyclin D dependent ATP release
This model is designed based on the hypothesis that cytoplasmic calcium accelerates entry into S phase of the cell cycle and/or acts to recruit otherwise quiescents cells onto the cell cycle. The model describes the ATP mediated calcium-cell cycle coupling via Cyclin D in a single radial glial cell.
This model is described in the article:
Modelling the coupling between intracellular calcium release and the cell cycle during cortical brain development.
Barrack DS, Thul R, Owen MR.
J Theor Biol. 2014 Jan 13;347C:17-32.
Abstract:
Most neocortical neurons formed during embryonic brain development arise from radial glial cells which communicate, in part, via ATP mediated calcium signals. Although the intercellular signalling mechanisms that regulate radial glia proliferation are not well understood, it has recently been demonstrated that ATP dependent intracellular calcium release leads to an increase of nearly 100% in overall cellular proliferation. It has been hypothesised that cytoplasmic calcium accelerates entry into S phase of the cell cycle and/or acts to recruit otherwise quiescent cells onto the cell cycle. In this paper we study this cell cycle acceleration and recruitment by forming a differential equation model for ATP mediated calcium-cell cycle coupling via Cyclin D in a single radial glial cell. Bifurcation analysis and numerical simulations suggest that the cell cycle period depends only weakly on cytoplasmic calcium. Therefore, the accelerative impact of calcium on the cell cycle can only account for a small fraction of the large increase in proliferation observed experimentally. Crucially however, our bifurcation analysis reveals that stable fixed point and stable limit cycle solutions can coexist, and that calcium dependent Cyclin D dynamics extend the oscillatory region to lower Cyclin D synthesis rates, thus rendering cells more susceptible to cycling. This supports the hypothesis that cycling glial cells recruit quiescent cells (in G0 phase) onto the cell cycle, via a calcium signalling mechanism, and that this may be the primary means by which calcium augments proliferation rates at the population scale. Numerical simulations of two coupled cells demonstrate that such a scenario is indeed feasible.


Species
- d: initial 0; UniProt P11802 CDK4; UniProt P24385 CCND1
- ad: initial 0
- e: initial 1; UniProt P24941 CDK2; UniProt P24864 CCNE1
- r: initial 0; UniProt Q08999 RBL2
- rs: initial 0; UniProt Q08999 RBL2; UniProt Q01094 E2F1
- x: initial 0; CHEBI:16541; CHEBI:47867
- ip3: initial 0; CHEBI:16595
- kg: initial 0
- gstar: initial 0
- ro: initial 0
- ip3con: initial 0
- dcon: initial 0
- atp: initial 0; CHEBI:15422
- y: initial 0; CHEBI:15422
- delta: initial 0
- ca: initial 0; CHEBI:29108

Rules and equations
- d(d)/dt = ad * k * gf / (1 + k * gf) - ddd * e * d
- ad = addash + gamma * (ca - p1)
- d(e)/dt = ae * (1 + af * (yo - rs)) - dee * x * e
- d(r)/dt = px * (rt - rs - r) * x / (qx + rt - rs - r + x) - ps * (yo - rs) * r
- d(rs)/dt = ps * (yo - rs) * r - pd * rs * d / (qd + rs + d) - pe * rs * e / (qe + rs + e)
- d(x)/dt = ax * e + f * (yo - rs) + g * x^2 * e - dxx * x
- d(ip3)/dt = scale * (rhstar * gstar - kdeg * ip3)
- kg = kd / ka
- gstar = (ro + delta) / (kg + delta + ro)
- ro = atp / (kr + atp)
- ip3con = (tanh((ip3 - ip3min) / 0.01) + 1) / 2
- dcon = (tanh((d - dcrit) / 0.01) + 1) / 2
- d(atp)/dt = scale * (vatp_s * (y - atp) * dcon * ip3con * (ip3 - ip3min) / (krel + ip3) - vdeg * atp / (kkdeg + atp))
- d(y)/dt = scale * (alpha * (ymax - y) - dcon * ip3con * vatp_s * (y - atp) * (ip3 - ip3min) / (krel + ip3))
- delta = kg * kdeg * ip30 / (rhstar - kdeg * ip30)
- ca = p1 + p2 * ip3^m / (p3^m + ip3^m) + p4 * ip3^n / (p5^n + ip3^n)

Parameters
addash = 0.41; vatp_s = 50; smoothness = 0.01; vdeg = 2; alpha = 0.083; gamma = 1; ae = 0.16; ax = 0.08; k = 0.05; qd = 0.6; qe = 0.6; qx = 0.8
f = 0.2; g = 0.528; ps = 0.6; pd = 0.48; pe = 0.096; px = 0.48; ddd = 0.4; dee = 0.2; dxx = 1.04; af = 0.9; rt = 2.5; yo = 1.5
gf = 6.3; kdeg = 0.0625; kkdeg = 50; ka = 0.017; kd = 0.15; rhstar = 0.6; dip = 280; krel = 10; ip3min = 0.012; datpp = 300; kr = 25; scale = 3600
dcrit = 0.5; ymax = 500; cabasil = 0.0205524; p1 = 0.0159835; p2 = 0.514987; p3 = 1.31319; p4 = 0.332195; p5 = 0.787902; m = 24.1946; n = 9.79183; dist = 50; ip30 = 0.013